1 reaction in ModelSEED biochemistry, ordered through shared intermediates.

1. Rhamnogalacturonans-I <=> Galactose + D-Galacturonate + L-Rhamnose + L-Arabinofuranose
  unnamed reaction, rxn43579

These steps belong to the MetaCyc pathway rhamnogalacturonan type I degradation I.
Classes: Rhamnogalacturonan Type I Degradation; Polysaccharide Degradation; Polymeric Compound Degradation; Glycan Pathways; Carbohydrate Degradation; Degradation/Utilization/Assimilation